Histamine signaling through different receptor types converges at cellular calcium levels
Histamine Induces Alzheimer's Disease-Like Blood Brain Barrier Breach and Local Cellular Responses in Mouse Brain Organotypic Cultures. Jonathan C. Sedeyn, et al. Biomed Res Int. 2015;2015:937148. PMC4677161, Figure 5

Histamine signaling through different receptor types converges at cellular calcium levels. The four major types of histamine receptors interact with different Gα proteins as indicated. The subsequent steps in the signaling pathway are variable. However, one common feature is that they all affect cellular calcium levels.
